Reduced, Maturation inducing steroid, plasma
Key event 691, AOP-Wiki

Level of organisation: Tissue
Organ: blood plasma
Component: object steroid hormone (CHEBI:26764), action decreased
Upstream events: Reduced, Luteinizing hormone (LH), plasma
Downstream events: Reduced, Maturation inducing steroid receptor signalling, oocyte

Part of:
- Cyclooxygenase inhibition leading to reproductive dysfunction via interference with meiotic prophase I /metaphase I transition (AOP 102, as key event)
- Cyclooxygenase inhibition leading to reproductive dysfunction via interference with spindle assembly checkpoint (AOP 103, as key event)